Known Hsp70 functions used to design the biological testing of the Hsp70 inhibitors in cancer cells
Heat Shock Protein 70 Inhibitors. 1. 2,5′-Thiodipyrimidine and 5-(Phenylthio)pyrimidine Acrylamides as Irreversible Binders to an Allosteric Site on Heat Shock Protein 70. Yanlong Kang, et al. J Med Chem. 2014 Feb 27;57(4):1188-1207. PMC3983365, F3

Known Hsp70 functions used to design the biological testing of the Hsp70 inhibitors in cancer cells. Hsp90 in concert with Hsp70 maintains the transforming capacity of several oncoproteins whose aberrant activity leads to increased cell proliferation and survival. The function of the Hsp90 protein complex requires the HSP-organizing protein (HOP), involved in the formation of the active chaperone complex. Altering the formation of the Hsp90–HOP–Hsp70 complex leads to degradation of the oncoprotein via a proteasome-mediated pathway and is associated with cell growth inhibition and/or cell death. To confirm an Hsp70-mediated mechanism, it is expected that compounds will be active at similar concentrations in this battery of assays.
